SynGO synapse annotation of Mrtfa
Organism: Rattus norvegicus
Type: Gene Ontology causal activity model
Rationale: Figure 3: MKL1 (gene MRTFA) was detected in synaptic biochemical fractions prepared from rat brain homogenate. Although staining was faint, MKL1 appeared to be enriched in crude synaptic vesicle and PSD fractions as compared to P2 fraction. Figure 4: Immunostaining of mature cortical neuronal cultures showed endogenous MKL1 (gene MRTFA) was present in both presynapses (co-localization with synaptophysin/SYP) and dendritic spines (co-localization with PSD95/DLG4). There also seems to be ample non-synaptic staining and authors commented on this; "However, not all puncta stained with anti-MKL1 or anti-MKL2 antibodies colocalised with puncta stained with anti-PSD-95 or anti-synaptophysin antibodies.". Experimental description: Results, Figure 3 legend: "Detection of endogenous MKL1 and MKL2 protein in subcellular fractions of rat brains." antibody: "Generation of antibodies against MKL1 or MKL2 was as follows. The C-terminal regions of mouse MKL1 (333 amino acid residues) and mouse MKL2 (333 amino acid residues) proteins were bacterially expressed as maltose-binding protein (MBP) fusion proteins and purified using amylose-resin (New England Biolabs, Ipswich, MA, USA). MBP-MKL1 or MBP-MKL2 fusion proteins were conjugated with Freund's adjuvant and subcutaneously injected into guinea pigs five times at 2-week intervals. After sera were incubated with MBP to eliminate immunoglobulins against MBP, specific antibodies were further affinity-purified using MBP-MKL1 or MBP-MKL2 fusion proteins coupled to CNBr-activated Sepharose 4B (GE Healthcare)." shRNA from ref PMID:20709749 ; "The myc-tagged mouse MKL2 construct (Myc-MKL2) was generated as follows. Plasmid mKIAA1243 (carrying the MKL2 gene), provided by the KAZUSA DNA Institute (Chiba, Japan), was used as a template for site-directed mutagenesis with primer pairs (sense: 5'-GCAGGCTGTCGAATGAGATCTCATCGATAGCTCCAAG-3'; antisense: 5'-CTTGGAGCTATCGATGAGATCTCATTCGACAGCCTGC-3') to create a BglII site upstream of the initiation codon." gene nomenclature: "pLKO.1-MKL1/2 shRNA was a gift from Ron Prywes (Addgene plasmid # 27161)31. pLKO.1-MKL1/2 shRNA shows 100% similarity to rat MKL2 and 95% similarity to rat MKL1." Nucleotide blast for the Addgene plasmid (CATGGAGCTGGTGGAGAAGAA) confirms the targeted genes are Mrtfa and Mrtfb.

Annotated activities:
1. activity of Mrtfa [cell fractionation, cell-based assay, confocal microscopy, immunodetection assay, qualitative western immunoblotting: PMID 29335431]
   occurs in: presynapse (part of glutamatergic synapse (part of cerebral cortex)) [PMID 29335431]

Gene products: Mrtfa